Regulon: SaeR regulon
Organism: Staphylococcus epidermidis ATCC 12228
Source: RegPrecise 3
Regulator type: Transcription factor
Regulation mode: activator
Size: 6 genes in 3 operons
Method: comparative genomics reconstruction; positions are relative to the first gene's start codon
Biological process: Virulence
Effector: SaeS, sensor histidine kinase
Regulator family: OmpR
Regulator locus tag: SE0479
Regulog: SaeR - Staphylococcaceae

Regulated operons:
Operon SE2396
  Sites: TTTAATAATAAATTAA at -288 (score 5.1); ATTAATAATTTTTTAA at -65 (score 5.3)
  SE2396: transporter
Operon saeP-saeQ-saeR-saeS
  Sites: TTTAATTCTTTTTTAA at -100 (score 5); GTTAAGAAATAGTTAA at -79 (score 5.9)
  saeP (SE0481): hypothetical protein SaeP
  saeQ (SE0480): hypothetical protein SaeQ
  saeR (SE0479): response regulator SaeR
  saeS (SE0478): histidine protein kinase SaeS
Operon nuSA0213ll
  Site: GTTAATAAATAGTTAA at -99 (score 6.1)
  nuSA0213ll (SE0163): putative membrane protein
